Isopentenyl diphosphate biosynthesis via DXP pathway in Pseudomonas putida (strain ATCC 700007 / DSM 6899 / JCM 31910 / BCRC 17059 / LMG 24140 / F1)

Class: Isoprenoid biosynthesis

Sub-pathway: isopentenyl diphosphate from 1-deoxy-D-xylulose 5-phosphate
Step 1 of 6: 1-deoxy-D-xylulose 5-phosphate reductoisomerase, gene dxr (Pput_4180), UniProt A5W844, EC 1.1.1.267
  1-deoxy-D-xylulose 5-phosphate + NADPH + H(+) => 2-C-methyl-D-erythritol 4-phosphate + NADP(+) [RHEA:13717]
  Cofactors: Mg(2+), Mn(2+)
  Function: Catalyzes the NADPH-dependent rearrangement and reduction of 1-deoxy-D-xylulose-5-phosphate (DXP) to 2-C-methyl-D-erythritol 4-phosphate (MEP).
  Evidence for the pathway: by sequence model
Step 2 of 6: 2-C-methyl-D-erythritol 4-phosphate cytidylyltransferase, gene ispD (Pput_4163), UniProt A5W827, EC 2.7.7.60
  2-C-methyl-D-erythritol 4-phosphate + CTP + H(+) = 4-CDP-2-C-methyl-D-erythritol + diphosphate [RHEA:13429]
  Evidence for the pathway: by sequence model
Step 3 of 6: 4-diphosphocytidyl-2-C-methyl-D-erythritol kinase, gene ispE (Pput_0757), UniProt A5VYG1, EC 2.7.1.148
  4-CDP-2-C-methyl-D-erythritol + ATP = 4-CDP-2-C-methyl-D-erythritol 2-phosphate + ADP + H(+) [RHEA:18437]
  Function: Catalyzes the phosphorylation of the position 2 hydroxy group of 4-diphosphocytidyl-2C-methyl-D-erythritol.
  Evidence for the pathway: by sequence model
Step 4 of 6: 2-C-methyl-D-erythritol 2,4-cyclodiphosphate synthase, gene ispF (Pput_4159), UniProt A5W823, EC 4.6.1.12
  4-CDP-2-C-methyl-D-erythritol 2-phosphate = 2-C-methyl-D-erythritol 2,4-cyclic diphosphate + CMP [RHEA:23864]
  Cofactors: a divalent metal cation
  Function: Involved in the biosynthesis of isopentenyl diphosphate (IPP) and dimethylallyl diphosphate (DMAPP), two major building blocks of isoprenoid compounds. Catalyzes the conversion of 4-diphosphocytidyl-2-C-methyl-D-erythritol 2-phosphate (CDP-ME2P) to 2-C-methyl-D-erythritol 2,4-cyclodiphosphate (ME-CPP) with a corresponding release of cytidine 5-monophosphate (CMP).
  Evidence for the pathway: by sequence model
Step 5 of 6: 4-hydroxy-3-methylbut-2-en-1-yl diphosphate synthase (flavodoxin), gene ispG (Pput_0883), UniProt A5VYT5, EC 1.17.7.3
  (2E)-4-hydroxy-3-methylbut-2-enyl diphosphate + oxidized [flavodoxin] + H2O + 2 H(+) = 2-C-methyl-D-erythritol 2,4-cyclic diphosphate + reduced [flavodoxin] [RHEA:43604]
  Cofactors: [4Fe-4S] cluster
  Evidence for the pathway: by sequence model
Step 6 of 6: 4-hydroxy-3-methylbut-2-enyl diphosphate reductase, gene ispH (Pput_0647), UniProt A5VY55, EC 1.17.7.4
  isopentenyl diphosphate + 2 oxidized [2Fe-2S]-[ferredoxin] + H2O = (2E)-4-hydroxy-3-methylbut-2-enyl diphosphate + 2 reduced [2Fe-2S]-[ferredoxin] + 2 H(+) [RHEA:24488]
  dimethylallyl diphosphate + 2 oxidized [2Fe-2S]-[ferredoxin] + H2O = (2E)-4-hydroxy-3-methylbut-2-enyl diphosphate + 2 reduced [2Fe-2S]-[ferredoxin] + 2 H(+) [RHEA:24825]
  Cofactors: [4Fe-4S] cluster
  Evidence for the pathway: by sequence model
